Cergutuzumab amunaleukin (USAN/INN)
KEGG drug D10917

Properties
- Type: Peptide Monoclonal antibody
- Sequence: (A chain) QVQLVQSGAE VKKPGASVKV SCKASGYTFT EFGMNWVRQA PGQGLEWMGW INTKTGEATY VEEFKGRVTF TTDTSTSTAY MELRSLRSDD TAVYYCARWD FAYYVEAMDY WGQGTTVTVS SASTKGPSVF PLAPSSKSTS GGTAALGCLV KDYFPEPVTV SWNSGALTSG VHTFPAVLQS SGLYSLSSVV TVPSSSLGTQ TYICNVNHKP SNTKVDKKVE PKSCDKTHTC PPCPAPEAAG GPSVFLFPPK PKDTLMISRT PEVTCVVVDV SHEDPEVKFN WYVDGVEVHN AKTKPREEQY NSTYRVVSVL TVLHQDWLNG KEYKCKVSNK ALGAPIEKTI SKAKGQPREP QVYTLPPCRD ELTKNQVSLW CLVKGFYPSD IAVEWESNGQ PENNYKTTPP VLDSDGSFFL YSKLTVDKSR WQQGNVFSCS VMHEALHNHY TQKSLSLSPG GGGGSGGGGS GGGGSAPASS STKKTQLQLE HLLLDLQMIL NGINNYKNPK LTRMLTAKFA MPKKATELKH LQCLEEELKP LEEVLNGAQS KNFHLRPRDL ISNINVIVLE LKGSETTFMC EYADETATIV EFLNRWITFA QSIISTLT (B chain) QVQLVQSGAE VKKPGASVKV SCKASGYTFT EFGMNWVRQA PGQGLEWMGW INTKTGEATY VEEFKGRVTF TTDTSTSTAY MELRSLRSDD TAVYYCARWD FAYYVEAMDY WGQGTTVTVS SASTKGPSVF PLAPSSKSTS GGTAALGCLV KDYFPEPVTV SWNSGALTSG VHTFPAVLQS SGLYSLSSVV TVPSSSLGTQ TYICNVNHKP SNTKVDKKVE PKSCDKTHTC PPCPAPEAAG GPSVFLFPPK PKDTLMISRT PEVTCVVVDV SHEDPEVKFN WYVDGVEVHN AKTKPREEQY NSTYRVVSVL TVLHQDWLNG KEYKCKVSNK ALGAPIEKTI SKAKGQPREP QVCTLPPSRD ELTKNQVSLS CAVKGFYPSD IAVEWESNGQ PENNYKTTPP VLDSDGSFFL VSKLTVDKSR WQQGNVFSCS VMHEALHNHY TQKSLSLSPG (C chain) DIQMTQSPSS LSASVGDRVT ITCKASAAVG TYVAWYQQKP GKAPKLLIYS ASYRKRGVPS RFSGSGSGTD FTLTISSLQP EDFATYYCHQ YYTYPLFTFG QGTKLEIKRT VAAPSVFIFP PSDEQLKSGT ASVVCLLNNF YPREAKVQWK VDNALQSGNS QESVTEQDSK DSTYSLSSTL TLSKADYEKH KVYACEVTHQ GLSSPVTKSF NRGEC (D chain) DIQMTQSPSS LSASVGDRVT ITCKASAAVG TYVAWYQQKP GKAPKLLIYS ASYRKRGVPS RFSGSGSGTD FTLTISSLQP EDFATYYCHQ YYTYPLFTFG QGTKLEIKRT VAAPSVFIFP PSDEQLKSGT ASVVCLLNNF YPREAKVQWK VDNALQSGNS QESVTEQDSK DSTYSLSSTL TLSKADYEKH KVYACEVTHQ GLSSPVTKSF NRGEC (Disulfide bridge: A22-A96, A148-A204, A224-C215, A230-B230, A233-B233, A265-A325, A371-A429, B22-B96, B148-B204, B224-D215, B265-B325, B371-B429, C23-C88, C135-C195, D23-D88, D135-D195)

Efficacy
- Antineoplastic, Anti-CEA antibody

Targets
- CEACAM

Classification
- Target-based classification of drugs > Cell surface molecules and ligands > Cell adhesion molecules: Ig superfamiy > CAMs > CEACAM

Cross-references
- CAS: 1509916-03-3
- PubChem: 342581774
